Organism: Trichormus variabilis (strain ATCC 29413 / PCC 7937) (Anabaena variabilis)

Sub-pathway: D-ribose 5-phosphate from D-ribulose 5-phosphate (non-oxidative stage)
Step 1 of 1: Ribose-5-phosphate isomerase A, gene rpiA (Ava_4491), UniProt Q3M4J7, EC 5.3.1.6
  aldehydo-D-ribose 5-phosphate = D-ribulose 5-phosphate [RHEA:14657]
  Function: Catalyzes the reversible conversion of ribose-5-phosphate to ribulose 5-phosphate.
  Evidence for the pathway: by sequence model

Sub-pathway: D-glyceraldehyde 3-phosphate and beta-D-fructose 6-phosphate from D-ribose 5-phosphate and D-xylulose 5-phosphate (non-oxidative stage)
Step 2 of 3: Transaldolase, gene tal (Ava_0493), UniProt P51778, EC 2.2.1.2
  D-sedoheptulose 7-phosphate + D-glyceraldehyde 3-phosphate = D-erythrose 4-phosphate + beta-D-fructose 6-phosphate [RHEA:17053]
  Location: Cytoplasm
  Evidence for the pathway: by sequence model

Pathway: pentose phosphate pathway (carbohydrate degradation) in Trichormus variabilis (strain ATCC 29413 / PCC 7937) (Anabaena variabilis).
